# glutamate decarboxylase
KEGG ortholog K01580
Symbol: gadB, gadA, GAD
EC: 4.1.1.15

## Reactions catalysed
- L-Glutamate <=> 4-Aminobutanoate + CO2 (R00261)
- L-Aspartate <=> beta-Alanine + CO2 (R00489)
- L-Cysteate <=> Taurine + CO2 (R01682)
- 3-Sulfino-L-alanine <=> Hypotaurine + CO2 (R02466)

## Pathways
- Alanine, aspartate and glutamate metabolism (map00250)
- beta-Alanine metabolism (map00410)
- Taurine and hypotaurine metabolism (map00430)
- Butanoate metabolism (map00650)
- Metabolic pathways (map01100)
- Biosynthesis of secondary metabolites (map01110)
- Microbial metabolism in diverse environments (map01120)
- Quorum sensing (map02024)
- GABAergic synapse (map04727)
- Type I diabetes mellitus (map04940)

## Modules
- GABA (gamma-Aminobutyrate) shunt (M00027)

## Diseases
- Early infantile epileptic encephalopathy (H00606)

## Functional classification
- Enzymes > 4. Lyases > 4.1  Carbon-carbon lyases > 4.1.1  Carboxy-lyases > 4.1.1.15  glutamate decarboxylase

## Genes in model organisms
- Homo sapiens (human): GAD1, GAD2
- Mus musculus (house mouse): Gad1, Gad2
- Drosophila melanogaster (fruit fly): Gad1
- Caenorhabditis elegans (nematode): unc-25
- Saccharomyces cerevisiae (budding yeast): GAD1
- Arabidopsis thaliana (thale cress): GAD2, GAD3, GAD4, GAD5, GAD
- Escherichia coli K-12 MG1655: gadB, gadA
- Rattus norvegicus (rat): Gad1, Gad2
- Danio rerio (zebrafish): gad3, gad1a, gad1b, gad2
- Oryza sativa japonica (Japanese rice): 4332184, 4333932, 4335973, 4335977, 4345787
- Mycobacterium tuberculosis H37Rv: gadB
- Synechocystis sp. PCC 6803: gad

## Cross-references
- COG: COG0076
- GO: 0004351

## References
- Zik M et al. Two isoforms of glutamate decarboxylase in Arabidopsis are regulated by calcium/calmodulin and differ in organ distribution. Plant Mol Biol 37:967-75 (1998) PMID:9700069
- Martin DL and Rimvall K. Regulation of gamma-aminobutyric acid synthesis in the brain. J Neurochem 60:395-407 (1993) PMID:8419527
